Alkaloid biosynthesis in Strychnos sp

Class: Alkaloid biosynthesis

Member: Diaboline synthase, gene AT, UniProt P0DXG0, EC 2.3.1.326
  17,18-epoxy-17-hydroxycur-19-ene + acetyl-CoA => diaboline + CoA [RHEA:80915] PMID:35794473
  Location: Cytoplasm
  Evidence for the pathway: experimental (PMID:35794473)
Member: Geissoschizine oxidase, gene GO, UniProt P0DO88, EC 1.14.19.80
  (19E)-geissoschizine + reduced [NADPH--hemoprotein reductase] + O2 => akuammicine + formate + oxidized [NADPH--hemoprotein reductase] + H2O + H(+) [RHEA:58520] PMID:35794473
  (19E)-geissoschizine + reduced [NADPH--hemoprotein reductase] + O2 => 3,17-didehydrostemmadenine + oxidized [NADPH--hemoprotein reductase] + 2 H2O [RHEA:58516] PMID:35794473
  3,17-didehydrostemmadenine => 17-dehydropreakuammicine [RHEA:79587] PMID:35794473
  Cofactors: heme
  Location: Membrane; Single-pass membrane protein
  Evidence for the pathway: experimental (PMID:35794473)
Member: Norfluorocurarine oxidase, gene NO, UniProt P0DO91, EC 1.14.14.188
  norfluorocurarine + reduced [NADPH--hemoprotein reductase] + O2 => 18-hydroxynorfluorocurarine + oxidized [NADPH--hemoprotein reductase] + H2O + H(+) [RHEA:80907] PMID:35794473
  Cofactors: heme
  Location: Membrane; Single-pass membrane protein
  Function: Monooxygenase involved in the biosynthesis of curare monoterpene indole alkaloids (MIAs), natural products such as diaboline, a pharmacologically active compound used to regulate blood pressure (PubMed:35794473). Curare alkaloids act as animal glycine receptor antagonists (PubMed:35794473). Catalyzes the conversion of norfluorocurarine to 18-OH norfluorocurarine (PubMed:35794473).
  Evidence for the pathway: experimental (PMID:35794473)
Member: Norfluorocurarine synthase 1, gene NS1, UniProt P0DO89, EC 3.1.1.123
  17-dehydropreakuammicine + H2O => norfluorocurarine + methanol + CO2 [RHEA:80899] PMID:35794473
  Evidence for the pathway: experimental (PMID:35794473)
Member: Norfluorocurarine synthase 2, gene NS2, UniProt P0DO90, EC 3.1.1.123
  17-dehydropreakuammicine + H2O => norfluorocurarine + methanol + CO2 [RHEA:80899] PMID:35794473
  Evidence for the pathway: experimental (PMID:35794473)
Member: 18-hydroxynorfluorocurarine reductase, gene WS, UniProt P0DXF9, EC 1.5.1.57
  norfluorocurarine + NADPH + H(+) => (19E)-cur-19-en-17-al + NADP(+) [RHEA:80903] PMID:35794473
  18-hydroxynorfluorocurarine + NADPH + H(+) => 17,18-epoxy-17-hydroxycur-19-ene + NADP(+) [RHEA:80911] PMID:35794473
  Cofactors: Zn(2+)
  Function: Alcohol dehydrogenase involved in the biosynthesis of curare monoterpene indole alkaloids (MIAs), natural products such as diaboline, a pharmacologically active compound used to regulate blood pressure (PubMed:35794473). Curare alkaloids act as animal glycine receptor antagonists (PubMed:35794473). Catalyzes the conversion of norfluorocurarine to desoxy Wieland-Gumlich aldehyde, and of 18-OH norfluorocurarine to Wieland-Gumlich aldehyde (PubMed:35794473).
  Evidence for the pathway: experimental (PMID:35794473)
